microRNA: mmu-miR-101c
Species: Mus musculus
Database: miRTarBase
Content: experimentally tested microRNA to target interactions; genes are those of the organism named

Weak evidence from HITS-CLIP, PMID 19536157 (1):
Fam78b

Weak evidence from HITS-CLIP, PMID 21258322 (8):
Gm11545, Tmem44, Epb42, Siral2, Mcm5, 1700028K03Rik, Dnajb4, Thap2

Weak evidence from HITS-CLIP, PMID 23142080 (1):
- Nelfa (negative elongation factor complex member A, Whsc2)

Weak evidence from HITS-CLIP, PMID 23597149 (1):
Atp5mc3

Weak evidence from HITS-CLIP, PMID 25083871 (1):
- Chml (choroideremia-like)
